Candidate Homo sapiens genes, from OCR of the figure and alias matching: NOTUM, CER1, LRP6, LRP5, BAMBI, SOST

Caption: Genes in the pathway are represented with rectangles. Gene expression is indicated with a color code, where red represents high expression and gray represents expression close to 0. (A) Expression at day 1, (B) expression at day 2, (C) expression at day 3, (D) expression at day 4. This pathway visualization reveals the activation of WNT inhibitors CER1, DKK1 and DKK4 at day 2 and 3 (indicated in red boxes).
Paper: A data analysis framework for biomedical big data: Application on mesoderm differentiation of human pluripotent stem cells. Benjamin Ulfenborg, et al. PLoS One. 2017;12(6):e0179613. PMC5487013, F7
Pathway figure: Data analysis framework for biomedical big data: Application on mesoderm differentiation of human pluripotent stem cells
